EC 2.1.1.68: caffeate O-methyltransferase (BRENDA) (part 3 of 3)
Reaction: S-adenosyl-L-methionine + 3,4-dihydroxy-trans-cinnamate = S-adenosyl-L-homocysteine + 3-methoxy-4-hydroxy-trans-cinnamate

Byeon, Y.; Choi, G.H.; Lee, H.Y.; Back, K. Melatonin biosynthesis requires N-acetylserotonin methyltransferase activity of caffeic acid O-methyltransferase in rice (2015), J. Exp. Bot., 66, 6917-6925 .
Organisms: Oryza sativa
Protein: COMT (Q6ZD89)
Substrates and products: S-adenosyl-L-methionine + N-acetylserotonin -> S-adenosyl-L-homocysteine + melatonin
Inhibitors (-): caffeic acid (23% residual activity at 0.1 mM); quercetin (23% residual activity at 0.005 mM)
KM: 0.243 mM for N-acetylserotonin (at pH 7.8 and 37°C)
Function: metabolism (transgenic rice plants overexpressing the enzyme show an increase in melatonin levels)
Localisation: cytoplasm
Source tissue: leaf
Temperature optimum: 37 °C
Cloning: expressed in Escherichia coli BL21(DE3) cells
Purification: Ni-NTA column chromatography and Superdex S200 gel filtration
Names used: caffeic acid O-methyltransferase; COMT

Choi, G.H.; Lee, H.Y.; Back, K. Chloroplast overexpression of rice caffeic acid O-methyltransferase increases melatonin production in chloroplasts via the 5-methoxytryptamine pathway in transgenic rice plants (2017), J. Pineal Res., 63, e12412 .
Organisms: Oryza sativa
Natural substrates and products: S-adenosyl-L-methionine + caffeic acid -> S-adenosyl-L-homocysteine + ferulic acid; S-adenosyl-L-methionine + N-acetylserotonin -> S-adenosyl-L-homocysteine + melatonin; S-adenosyl-L-methionine + quercetin -> S-adenosyl-L-homocysteine + isorhamnetin; S-adenosyl-L-methionine + serotonin -> S-adenosyl-L-homocysteine + 5-methoxytryptamine
Localisation: chloroplast; cytoplasm
Source tissue: seedling
Subunits: x * 38000, N-terminal His-tagged native protein, SDS-PAGE; x * 44000, recombinant protein, SDS-PAGE
Cloning: expressed in Escherichia coli BL21(DE3) cells and calli from Oryza sativa cultivar Dongjin
Purification: Ni-NTA column chromatography
Names used: caffeic acid O-methyltransferase; COMT

Sun, S.; Wen, D.; Yang, W.; Meng, Q.; Shi, Q.; Gong, B. Overexpression of caffeic acid O-methyltransferase 1 (COMT1) increases melatonin level and salt stress tolerance in tomato plant (2020), J. Plant Growth Regul., 39, 1221-1235 .
Organisms: Solanum lycopersicum
Function: metabolism (enzyme overexpression increases melatonin levels in tomato plants); physiological function (transgenic plants exhibit higher salt stress tolerance. Enzyme overexpression significantly enhances the antioxidant capability, with higher antioxidant enzyme activity observed, including superoxide dismutase, peroxide and catalase activity, and higher ascorbic acid and glutamate accumulation levels. Enzyme overexpression also maintains good nutrient homeostasis in the tomato plants. Enzyme overexpression increases the SOS pathway genes and stress-related genes under salt stress)
Source tissue: leaf; root; seedling
Names used: caffeic acid O-methyltransferase 1; COMT1

Wiens, B.; De Luca, V. Molecular and biochemical characterization of a benzenoid/phenylpropanoid meta/para-O-methyltransferase from Rauwolfia serpentina roots (2016), Phytochemistry, 132, 5-15 .
Organisms: Rauvolfia serpentina
Protein: A0A1I9RGJ4, A0A1I9RGJ6
Substrates and products: enzyme RsOMT1 converts 3,5-dimethoxy-4-hydroxycinnamic, caffeic and 3,4,5-trihydroxybenzoic acids to trimethoxycinnamic-, ferulic/isoferulic- and 3-methoxy-4,5-dihydroxybenzoic, or 4-methoxy-3,5-dihydroxybenzoic acids, respectively, when supplied with these substrates; enzyme RsOMT3 only converts caffeic acid to ferulic acid. The enzyme shows considerable promiscuity with respect to various flavonoid substrates that it accepts
Cofactors: S-adenosyl-L-methionine
Function: evolution (transcriptome and metabolome analyses of Rauwolfia serpentina roots allow the identification of 7 candidate O-methytransferase (OMT) genes that might be associated with the formation of 3,4,5-trimethoxybenzoate and 3,4,5-trimethoxycinnamate. RsOMT1 is a member of the caffeoyl CoA-OMT-like family of genes); evolution (transcriptome and metabolome analyses of Rauwolfia serpentina roots allow the identification of 7 candidate O-methytransferase (OMT) genes that might be associated with the formation of 3,4,5-trimethoxybenzoate and 3,4,5-trimethoxycinnamate. RsOMT3 is a member of the caffeic acid-OMT-like family of genes); metabolism (involvement of RsOMT1 and RsOMT3 in the assembly of trimethoxybenzoic and trimethoxycinnamic acids); physiological function (the monoterpenoid indole alkaloids, reserpine and rescinnamine contain 3,4,5-trimethoxybenzoate or 3,4,5-trimethoxycinnamate, respectively, within their structures and they accumulate in different plant organs and particularly within roots of Rauwolfia serpentina. This plant also accumulates acylated sugars substituted with 3,4,5-trimethoxybenzoate and 3,4,5-trimethoxycinnamate)
Source tissue: root
Cloning: gene OMT1, DNA and amino acid sequence determination and analysis, phylogenetic analysis; gene OMT3, DNA and amino acid sequence determination and analysis, phylogenetic analysis
Names used: benzenoid/phenylpropanoid meta/para-O-methyltransferase; OMT; RsOMT1; RsOMT3

Jung, J.H.; Altpeter, F. TALEN mediated targeted mutagenesis of the caffeic acid O-methyltransferase in highly polyploid sugarcane improves cell wall composition for production of bioethanol (2016), Plant Mol. Biol., 92, 131-142 .
Organisms: Saccharum officinarum
Protein: COMT (O82054)
Source tissue: leaf
Names used: caffeic acid O-methyltransferase; COMT

Wang, M.; Zhu, X.; Wang, K.; Lu, C.; Luo, M.; Shan, T.; Zhang, Z. A wheat caffeic acid 3-O-methyltransferase TaCOMT-3D positively contributes to both resistance to sharp eyespot disease and stem mechanical strength (2018), Sci. Rep., 8, 6543 .
Organisms: Triticum aestivum
Protein: lines Yangmai 158, CI12633, Shanhongmai, Shannong 0431, and Wenmai 6
Function: malfunction (enzyme knockdown suppresses host resistance to sharp eyespot); physiological function (the enzyme positively contributes to both wheat resistance against sharp eyespot and stem mechanical strength possibly through promoting lignin (especially syringyl monolignol) accumulation)
Expression: up-regulated (the transcriptional level of the enzyme is higher in sharp eyespot-resistant wheat lines than in susceptible wheat lines, and is significantly elevated after Rhizoctonia cerealis inoculation)
Source tissue: bundle sheath; spike; stem
Subunits: x * 38697, calculated from amino acid sequence
pI: 6 (calculated from amino acid sequence)
Names used: caffeic acid 3-O-methyltransferase; COMT; COMT-3D

Kasirajan, L.; Aruchamy, K. Molecular cloning of cDNA from sugarcane coding for caffeic acid O-methyltransferase (COMT) involved in lignification (2016), Sugar Tech., 18, 553-556 .
Organisms: Saccharum officinarum
Natural substrates and products: S-adenosyl-L-methionine + 5-hydroxyferulic acid -> S-adenosyl-L-homocysteine + sinapic acid; S-adenosyl-L-methionine + caffeic acid -> S-adenosyl-L-homocysteine + ferulic acid
Subunits: x * 39600, calculated from amino acid sequence
Names used: caffeic acid O-methyltransferase; COMT

Zhao, D.; Yao, Z.; Zhang, J.; Zhang, R.; Mou, Z.; Zhang, X.; Li, Z.; Feng, X.; Chen, S.; Reiter, R.J. Melatonin synthesis genes N-acetylserotonin methyltransferases evolved into caffeic acid O-methyltransferases and both assisted in plant terrestrialization (2021), J. Pineal Res., 71, e12737.
Organisms: Arabidopsis thaliana
Protein: OMT1 (Q9FK25) (cf. EC 2.1.1.4, Ec 2.1.1.42)
Function: evolution (caffeic acid O-methyltransferase likely evolved from N-acetylserotonin methyltransferase by gene duplication and subsequent divergence. Caffeic acid O-methyltransferase gained a significantly higher N-acetylserotonin methyltransferase activity to produce greater amounts of melatonin for immobile plants to acclimate to the land environments. The caffeic acid O-methyltransferase genes possess more conserved substrate-binding sites at the amino acid level and more open protein conformation compared to N-acetylserotonin methyltransferase genes)
Names used: At5g54160

Huangfu, L.; Chen, R.; Lu, Y.; Zhang, E.; Miao, J.; Zuo, Z.; Zhao, Y.; Zhu, M.; Zhang, Z.; Li, P.; Xu, Y.; Yao, Y.; Liang, G.; Xu, C.; Zhou, Y.; Yang, Z. OsCOMT, encoding a caffeic acid O-methyltransferase in melatonin biosynthesis, increases rice grain yield through dual regulation of leaf senescence and vascular development (2022), Plant Biotechnol. J., 20, 1122-1139.
Organisms: Oryza sativa Japonica Group
Protein: COMT (Q6ZD89) (cf. EC 2.1.1.4, 2.1.1.42)
Function: physiological function (COMT is involved in melatonin biosynthesis and significantly delays leaf senescence at the grain filling stage by inhibiting degradation of chlorophyll and chloroplast. Number and size of vascular bundles in the culms and leaves are significantly increased in COMT-overexpressing plants. COMT is a positive regulator of grain yield, and overexpression of COMT increases grain yield per plant even in a high-yield variety background)